2-amino-6-(2-(cyclopropylmethoxy)-6-hydroxyphenyl)-4-piperidin-4-yl nicotinonitrile
Homo sapiens, Comparative Toxicogenomics Database, MeSH C501280

2-amino-6-(2-(cyclopropylmethoxy)-6-hydroxyphenyl)-4-piperidin-4-yl nicotinonitrile results in decreased expression of mRNA:
- BCL2L1, BIRC2, CCND1, XIAP (PMID 15756023)

2-amino-6-(2-(cyclopropylmethoxy)-6-hydroxyphenyl)-4-piperidin-4-yl nicotinonitrile results in decreased phosphorylation of protein:
- NFKBIA, RELA (PMID 15756023)

2-amino-6-(2-(cyclopropylmethoxy)-6-hydroxyphenyl)-4-piperidin-4-yl nicotinonitrile results in decreased activity of protein:
- NFKB (PMID 15756023)
